colistin B (cpd23756) in ModelSEED biochemistry

formula C52H103N16O13, charge 5, mass 1154.0; SMILES CC(C)CCCCC(=O)N[C@@H](CC[NH3+])C(=O)N[C@H](C(=O)N[C@@H](CC[NH3+])C(=O)N[C@H]1CCNC(=O)[C@H]([C@@H](C)O)NC(=O)[C@H](CC[NH3+])NC(=O)[C@H](CC[NH3+])NC(=O)[C@H](CC(C)C)NC(=O)[C@@H](CC(C)C)NC(=O)[C@H](CC[NH3+])NC1=O)[C@@H](C)O; InChIKey KNIWPHSUTGNZST-SSWRVQTPSA-S

Synonyms: polymyxin E2

MetaCyc CPD-13158

Formed in:
- H2O [inside] + ATP [inside] + colistin B [inside] => ADP [inside] + Phosphate [inside] + H+ [inside] + colistin B [outside] (rxn18745, EC 3.6.3.44)